Possible Homo sapiens genes, matched automatically to the figure's text: TLR4, MICE, MYD88

Caption: Scheme summarizing the protective effects of sevoflurane on lipopolysaccharide-induced inflammation and apoptosis by suppressing the activation of the miR-27a/TLR4/MyD88/NF-κB signaling pathway. miR, microRNA; TLR4, Toll-like receptor 4.
Paper: Sevoflurane alleviates LPS-induced acute lung injury via the microRNA-27a-3p/TLR4/MyD88/NF-κB signaling pathway. Yunfei Wang, et al. Int J Mol Med. 2019 Aug;44(2):479-490. PMC6605322, F7
Pathway figure: Scheme summarizing the protective effects of sevoflurane on lipopolysaccharide-induced inflammation and apoptosis by suppressing the activation of the miR-27a/TLR4/MyD88/NFKB signaling pathway
